gibberellin A4 carboxyl methyltransferase
KEGG ortholog K18886
Symbol: GAMT2
EC: 2.1.1.276

Functional classification
KEGG Orthology (KO) > Not Included in Pathway or Brite > Unclassified: metabolism > Enzymes with EC numbers
Enzymes > 2. Transferases > 2.1  Transferring one-carbon groups > 2.1.1  Methyltransferases > 2.1.1.276  gibberellin A4 carboxyl methyltransferase

Genes in model organisms
Arabidopsis thaliana (thale cress): GAMT2

References
Varbanova M et al. Methylation of gibberellins by Arabidopsis GAMT1 and GAMT2. Plant Cell 19:32-45 (2007) doi:10.1105/tpc.106.044602
